Pathway network analysis based on genes annotated in eccDNAs
Characterization and identification of extrachromosomal circular DNA in cholangiocarcinoma. Zar Zar Win, et al. PLoS One. 2025;20(5). PMC12052172, F4

Annotated genes in eccDNAs were used for pathway enrichment analysis. Each enriched pathway was represented as a node. Connected nodes indicated that they shared at least one gene from enrichment analysis. (Yellow = contained only CCA-derived genes, Blue = contained only MMNK1-derived genes, Green = contained both CCA and MMNK1 derived genes)

Automatic matches of the figure's words to Homo sapiens gene names (unchecked): MECP2, GRB2, ERBB2, BCR, RUNX2, RUNX1, CAT, RAC1
